sulfanylarsonate (cpd46863) in ModelSEED biochemistry

formula HAsO3S, charge -2, mass 155.988; SMILES [O-][As]([O-])(O)=S; InChIKey WBIUNSQUXDDCMH-UHFFFAOYSA-L

MetaCyc CPD-24395

Formed in:
- H+ + H2S + Arsenate => H2O + sulfanylarsonate (rxn58190)
- S + Arsenite <=> H+ + sulfanylarsonate (rxn60699)
Consumed in:
- H+ + H2S + sulfanylarsonate => H2O + [dihydroxy(sulfanylidene)-lambda5-arsanyl]sulfanide (rxn58616)